Fusion and Uncoating of the Influenza Virion

Organism: Homo sapiens
Source: Reactome R-HSA-168270; GO: symbiont entry into host cell (GO:0046718)

Part of: Influenza Infection
Sub-pathways:
- Uncoating of the Influenza Virion
- Fusion of the Influenza Virion to the Host Cell Endosome

Uncoating of viral particles takes place in the host cell endosome. Acidification of the endosome promotes fusion of the viral and endosomal membranes, causing a structural change in the viral hemagglutinin (HA) and freeing the fusion peptide of its HA2 subunit to interact with the endosome membrane. The concerted structural change of several HA molecules opens up a pore through which the viral RNP passes into the cytosol of the cell. The precise timing and the location of uncoating (early vs. late endosomes) depends on the pH-mediated transition of the specific HA molecule involved. The virus-associated M2 ion channel protein allows the influx of H+ ions into the virion, which disrupts protein-protein interactions, resulting in the release of RNP free of the viral M1 matrix protein. Thus the HA mediated fusion of the viral membrane with the endosomal membrane and the M2-mediated release of the RNP results in the release of the RNP complex into the cytosol. Amantadine and rimantadine have been shown to block the ion channel activity of the M2 protein and thus interfere with uncoating.
Evidence (PubMed): 3663665, 8841994, 0, 563896, 2500008

Genes (sub-pathways included) (0): 
Influenza A virus (A/Puerto Rico/8/1934(H1N1)) genes: HA, M, NA, NP, NS, PA, PB1, PB2
Influenza A virus genes: NS, Unknown